Regulator: AMA1
Species: Saccharomyces cerevisiae S288C
Database: Saccharomyces Genome Database
Regulator gene: YGR225W, Ama1p

Targets with both effects (2):
- SSP2 (YOR242C), Ssp2p: Western blot, ascospore formation; Western blot, meiosis II
- SMK1 (YPR054W), mitogen-activated protein kinase SMK1: Western blot, ascospore formation; Western blot, meiosis II
